Pathway figure: Aptamers targeting the complement system exacerbating inflammatory and procoagulant states in septic DIC
Paper: Emerging role of nucleic acid aptamers in sepsis-induced coagulopathy: Future perspectives in diagnostics and therapeutics. Maeva Martin, et al. Ann Intensive Care. 2026;16(NA). PMC12934434, F6
Text mining of the figure suggests these Homo sapiens genes: C3, TF, SERPINE1, C5, F2, C1QA, C1QB, C1QC, C1R, C1S, ERVK-2, ERVK-3, C5AR1, C6, C7, C8A, C8B, C8G, C9, FGA, FGB, FGG

Caption: Aptamers targeting the complement system exacerbating inflammatory and procoagulant states in septic DIC. Aptamers are in red. Complement system is shown in yellow. Simplified coagulation pathway occurs in cyan. C1: complement 1, MAC: membrane attack complex, TF: tissue factor, FXIIa: Factor XII activated, PAI-1: plasminogen activator inhibitor type-1
